IGF2
Type: protein
Organism: Homo sapiens
Identifier: P01344
Protein name: Insulin-like growth factor 2

Targets:
IGF2 up-regulates the activity of IGF1R by binding. PMID 22810696
IGF2 up-regulates IGF2R by binding. PMID 11867533
IGF2 up-regulates INSR by binding. PMID 9281335